Organism: Streptococcus pneumoniae serotype 2 (strain D39 / NCTC 7466)

Member: Ribitol-5-phosphate cytidylyltransferase, gene tarI (SPD_1127), UniProt Q04K52, EC 2.7.7.40
  D-ribitol 5-phosphate + CTP + H(+) = CDP-L-ribitol + diphosphate [RHEA:12456]
  Evidence for the pathway: by sequence model

Pathway: poly(ribitol phosphate) teichoic acid biosynthesis (cell wall biogenesis) in Streptococcus pneumoniae serotype 2 (strain D39 / NCTC 7466).
